Class: catalytic receptor

Members:
activin A receptor type 2A: ACVR2A (activin A receptor type 2A)
activin A receptor type 2B: ACVR2B (activin A receptor type 2B)
anti-Mullerian hormone receptor type 2: AMHR2 (anti-Mullerian hormone receptor type 2)
bone morphogenetic protein receptor type 2: BMPR2 (bone morphogenetic protein receptor type 2)
transforming growth factor beta receptor 2: TGFBR2 (transforming growth factor beta receptor 2)

Target family: Type II receptor serine/threonine kinases